Organism: Pseudomonas aeruginosa PAO1
Location: Cytoplasmic Membrane

Gene Ontology
Component: membrane

Protein: TagS1 (tagS1, PA0072)